Pathway figure: Representative pathways enriched with possible target genes of eight miRNAs whose plasma levels showed positive and negative correlations with CHA2DS2-VASc score and CA, respectively
Paper: Exploratory Analysis of Circulating miRNA Signatures in Atrial Fibrillation Patients Determining Potential Biomarkers to Support Decision-Making in Anticoagulation and Catheter Ablation. Naoki Kiyosawa, et al. Int J Mol Sci. 2020 Apr;21(7):2444. PMC7178177, F4

Caption: Representative pathways enriched with possible target genes of eight miRNAs whose plasma levels showed positive and negative correlations with CHA2DS2-VASc score and CA, respectively. (A) Pathway maps for “Development_Regulation of epithelial-to-mesenchymal transition (EMT)” and (B) “Pathway maps for “Androgen receptor activation and downstream signaling in Prostate cancer”, the 1st and 2nd most enriched pathways, respectively, querying possible target genes of the miRNA whose plasma levels showed positive correlations with CHA2DS2-VASc score (). Red bar represents possible target genes of miRNAs whose plasma levels were positively and negatively correlated with CHA2DS2-VASc score and CA, respectively. Green and red arrows mean positive and negative regulation of the target genes, respectively.
